Sectm1b (MGI:MGI:1929083)
GO-CAM causal activity model. Organism: Mus musculus.

Other statements:
- Sectm1b (located in plasma membrane) [sequence similarity: PMID 10652336]